Reaction: H(+) (MNXM1) [side 1] + ADP (MNXM40333) [side 1] + bambermycin (MNXM43293) [side 2] + phosphate (MNXM9) [side 1] = ATP (MNXM3) [side 1] + bambermycin (MNXM43293) [side 1] + H2O (WATER) [side 1]
Mass and charge balanced. Transport between compartments.
Compounds:
- H(+) (MNXM1; mnx:PROTON), H, charge 1, SMILES [H+]
- ADP (MNXM40333; chebi:456216), C10H12N5O10P2, charge -3, SMILES NC1=NC=NC2=C1N=CN2[C@@H]1O[C@H](COP(=O)([O-])OP(=O)([O-])[O-])[C@@H](O)[C@H]1O
- bambermycin (MNXM43293; chebi:28908), C69H107N4O35P, charge 0, SMILES C=C(C/C=C(\C)CCC=C(C)C)CCC(C)(C)/C=C/CC/C(C)=C/CO[C@H](COP(=O)(O)O[C@H]1O[C@H](C(=O)O)[C@@](C)(O)[C@H](OC(N)=O)[C@H]1O[C@@H]1O[C@H](CO[C@@H]2O[C@H](CO)[C@@H](O)[C@H](O)[C@H]2O)[C@@H](O[C@@H]2O[C@H](C)[C@@H](O[C@@H]3O[C@H](C(=O)NC4=C(O)CCC4=O)[C@H](O)[C@H](O)[C@H]3O)[C@H](O)[C@H]2NC(C)=O)[C@H](O)[C@H]1NC(C)=O)C(=O)O
- phosphate (MNXM9; chebi:43474), HO4P, charge -2, SMILES [H]OP(=O)([O-])[O-]
- ATP (MNXM3; chebi:30616), C10H12N5O13P3, charge -4, SMILES NC1=NC=NC2=C1N=CN2[C@@H]1O[C@H](COP(=O)([O-])OP(=O)([O-])OP(=O)([O-])[O-])[C@@H](O)[C@H]1O
- H2O (WATER; mnx:WATER), H2O, charge 0, SMILES [H]O[H]

The same reaction in each source database:
- ModelSEED: H2O [inside] + ATP [inside] + Flavomycin [inside] = ADP [inside] + Phosphate [inside] + H+ [inside] + Flavomycin [outside]

Names: xenobiotic-transporting ATPase; 3.6.3.44-RXN.ce.metaexp.MOENOMYCIN_MOENOMYCIN; ATP phosphohydrolase (steroid-exporting); ATP phosphohydrolase (xenobiotic-exporting); MDR protein; P-glycoprotein; PDR protein; multidrug-resistance protein; pleiotropic-drug-resistance protein; steroid-transporting ATPase
EC numbers: 3.6.3.44 (Transferred entry: 7.6.2.2)
Source identifiers: ModelSEED rxn18888
MetaNetX MNXR175190
